RHEA:51936: glutathionyl-hydroquinone reductase

Enzyme classification: EC 1.8.5.7, glutathionyl-hydroquinone reductase
Equation: 2-(glutathione-S-yl)-hydroquinone + glutathione = hydroquinone + glutathione disulfide
Left side:
- 2-(glutathione-S-yl)-hydroquinone [2-(glutathion-S-yl)-1,4-hydroquinone(1−)]: CHEBI:134616; formula C16H20N3O8S, charge -1; SMILES [NH3+][C@@H](CCC(=O)N[C@@H](CSc1cc(O)ccc1O)C(=O)NCC(=O)[O-])C(=O)[O-]
- glutathione [glutathionate(1−)]: CHEBI:57925; formula C10H16N3O6S, charge -1; SMILES [NH3+][C@@H](CCC(=O)N[C@@H](CS)C(=O)NCC(=O)[O-])C(=O)[O-]
Right side:
- hydroquinone: CHEBI:17594; formula C6H6O2, charge 0; SMILES Oc1ccc(O)cc1
- glutathione disulfide [glutathione disulfide(2−)]: CHEBI:58297; formula C20H30N6O12S2, charge -2; SMILES [NH3+][C@@H](CCC(=O)N[C@@H](CSSC[C@H](NC(=O)CC[C@H]([NH3+])C(=O)[O-])C(=O)NCC(=O)[O-])C(=O)NCC(=O)[O-])C(=O)[O-]
Reaction SMILES (left to right): [NH3+][C@@H](CCC(=O)N[C@@H](CSC1=CC(O)=CC=C1O)C(=O)NCC(=O)[O-])C(=O)[O-].[NH3+][C@@H](CCC(=O)N[C@@H](CS)C(=O)NCC(=O)[O-])C(=O)[O-]>>OC1=CC=C(O)C=C1.[NH3+][C@@H](CCC(=O)N[C@@H](CSSC[C@H](NC(=O)CC[C@H]([NH3+])C(=O)[O-])C(=O)NCC(=O)[O-])C(=O)NCC(=O)[O-])C(=O)[O-]
Status: approved, chemically balanced.
Cross-references: MetaCyc RXN-18402; KEGG R11659

Enzymes curated in Swiss-Prot (2 proteins, 2 organisms):
- Escherichia coli (strain K12): yqjG, Glutathionyl-hydroquinone reductase YqjG (P42620; experimental; PMID:20388120, PMID:22686328, PMID:22955277)
- Sphingobium chlorophenolicum: pcpF, Glutathionyl-hydroquinone reductase PcpF (Q8KN33; experimental; PMID:18820023)

Literature: PMID:22686328, PMID:22955277, PMID:20388120, PMID:18820023
